Altered Bone Cell Homeostasis
Key event 2089, AOP-Wiki

Level of organisation: Cellular
Cell type: eukaryotic cell
Component: process osteoblast differentiation (GO:0001649), action decreased
Component: process osteoclast differentiation (GO:0030316), action increased
Upstream events: Altered Cell Differentiation Signaling; Increase, Oxidative Stress; Deposition of Energy; Increase, Cell death
Downstream events: Inhibition, Fin regeneration; Increase, Bone Remodeling
Taxa (evidence): human (low), rat (moderate), mouse (moderate)
Life stages: All life stages (low)
Sex: Unspecific (moderate)

Part of:
- Glucocorticoid Receptor Agonism Leading to Impaired Fin Regeneration (AOP 334, as key event)
- Deposition of energy leading to occurrence of bone loss (AOP 482, as key event)

How it works:
Osteogenesis is the process by which new bone is formed through the balanced action of bone depositing osteoblasts and bone resorbing osteoclasts. Osteogenesis is regulated by the differentiation and activity of osteoblasts/clasts. Dysregulation of bone cell differentiation and functional activity leads to imbalanced osteogenesis and altered bone matrix (Smith, 2020).
Osteoclast precursors are of hematopoietic origin and differentiated into mature, multi-nucleated osteoclasts based on external signals in the microenvironment, of which the cytokine macrophage colony stimulating factor (M-CSF, also known as CSF-1) and receptor activator of NF-κB ligand (RANKL, aka TNFSF11) are key components (Donaubauer et al., 2020; Smith, 2020). Osteoclasts bone resorbing activity is a result of enzymes expressed in cellular lysosomes that are involved in the degradation extracellular components, including tartrate-resistant acid phosphatase (TRAP), cathepsin K (CTSK), and matrix metalloproteinases (MMPs), among others. Cellular lysosomes are shuttled to the resorption lacunae, located under the ruffled osteoclast membrane, from which they begin degrading the bone matrix (Lacombe, Karsenty, and Ferron, 2013; Smith, 2020).
Osteoblasts differentiate from precursors of mesenchymal origin through various differentiation pathways activated by growth factors and signaling proteins such as bone morphogenic protein 2 (BMP-2) and transforming growth factor B (TGF-ß), among others. Pre-osteoblasts migrate to the site of bone resorption, where they become fully functioning osteoblasts capable of depositing new bone matrix (Donaubauer et al., 2020). Osteoblasts will synthesize and secrete bone matrix, most importantly collagen, and participate in the mineralization of bone to regulate the balance of calcium and phosphate ions in bone. Key molecular components involved in bone formation are alkaline phosphatase (ALP), osteocalcin (OCN), and procollagen type I C- and N-terminal propeptides (PICP and PINP), among others (Chen, Deng, and Ling, 2012; Rowe et al., 2021).

How it is measured or detected:
Listed below are common methods for detecting the KE; however, there may be other comparable methods that are not listed.
Markers of Osteoblast differentiation and activity:
Method(s) of Measurement | References | Description / Marker | OECD-Approved Assay
L-type Wako ALP J2 assay Iso-ALP assay Tandem-R Ostase assay Alkphase-B assay | Abe et al., 2019 Calvo, Eyre, and Gundberg, 1996 | These assays measure a mineralization protein produced by osteoblasts, Alkaline phosphatase (ALP). | No
Tandem-MP Ostase immunoassay | Broyles et al., 1998 | This assay measures a mineralization protein produced by osteoblasts, bone-specific alkaline phosphatase (BAP) | No
Bovine assays: Ostk-PR assay NovoCalcin assay Human assays: OSCAtest osteocalcin assay Intact osteocalcin assay ELISA-OST-NAT assay ELIS-OSTEO assay Mid-Tact osteocalcin assay | Calvo, Eyre, and Gundberg, 1996 | These assays measure a mineralization protein produced by osteoblasts, osteocalcin (OCN). | No
Procollagen PICP assay Prolagen-C assay | Calvo, Eyre, and Gundberg, 1996 | Type I collagen (COL1A1 gene) is the most common form of collagen found in bone. During osteoblastic collagen production and processing, procollagen type I N-terminal peptide (PINP) and procollagen I C-terminal (PICP) are generated and released into the bloodstream. | No
Proliferation assay: Bromodeoxyuridine (BrdU) labelling | Bodine and Komm, 2006 | Measures cell proliferation. | No
Osteoblast numbers and surface | Willey et al., 2011 | Osteoblast formation can be determined by comparing the number of osteoblasts before and after a stressor in cell culture and histological bone samples. | No
Alizarin red stain for calcium deposition | Huang et al., 2019 | Alizarin red staining can be used to visualize calcified elements of the bone, the final step of osteoblastic bone formation and mineralization activity. | No
Markers of Osteoclast differentiation and activity: 
Method(s) of Measurement | References | Description / Marker | OECD-Approved Assay
BoneTRAP assay | Calvo, Eyre, and Gundberg, 1996 Wu et al., 2009 | Measures tartrate-resistant acid phosphatase (TRAP), an osteoclast specific bone-resorbing molecule. | No
Pirijinorin ICTP via RIA2 antibody assay ICTP assay Crosslap assay CTX assays | Abe et al., 2019 Calvo, Eyre, and Gundberg, 1996 Seibel, 2005 | Measures C-terminal type I collagen telopeptide (ICTP or CTX), a product of bone collagen degradation. | No
Osteomark Ntx urine or serum ELISA assay NTX assays | Calvo, Eyre, and Gundberg, 1996 Seibel, 2005 | Measures N-terminal type I collagen telopeptide (NTX), a product of bone collagen degradation. | No
Colorimetric assays HPLC-UV Hypronosticon assay | Calvo, Eyre, and Gundberg, 1996 | Measures hydroxyproline, a product of bone collagen degradation. | No
HPLC ELISA | Seibel, 2005 | Measures hydroxylysine glycosides, products of bone collagen degradation. Hydroxylysine glycosides include: Galactosyl hydroxylysine (GHYL or GHL) Glycosyl-galactosyl-hydroxylysine (GGHL) | No
Pyrilinks assay Pyrilinks D assay Total Dpy assay Free Dpy assay | Seibel, 2005 | Measures deoxypyridinoline (dpy), a product of bone collagen degradation. | No
Immunocytochemical assays for cathepsin K | Seibel, 2005 | Measures cathepsin K, a collagen cleaving molecule. | No
Immunoassays for non-collagenous matrix proteins | Seibel, 2005 | Non-collagenous matrix proteins, such as bone sialoprotein (BSP), osteonectin, osteopontin, and matrix gla protein (MGP) can be measured via immunoassays. Changes in the amount of non-collagenous matrix proteins before and after a stressor indicate alterations in bone formation. | No
Osteoclast numbers and surface | Willey et al., 2011 | Osteoclast formation can be determined by comparing the number of osteoclasts before and after a stressor. | No

Taxonomic applicability:
Taxonomic applicability: Altered bone cell homeostasis is applicable to all vertebrates such as humans, mice, and rats (Donaubauer et al., 2020; Smith, 2020).
Life stage applicability: There is insufficient data on life stage applicability of this KE.
Sex applicability: Osteoblast/osteoclastogenesis is sexually dimorphic and influenced by genetic factors (Lorenzo J. 2020; Zanotti et al., 2014; Steppe et al., 2022; Mun et al., 2021).
Evidence for perturbation by a stressor: Multiple studies show that bone cell homeostasis can be disrupted by many types of stressors including ionizing radiation and altered gravity (Donaubauer et al., 2020; Smith, 2020).

References:
Abe, Y., et al. (2019), “Increase in Bone Metabolic Markers and Circulating Osteoblast-Lineage Cells after Orthognathic Surgery”, Scientific Reports, Vol. 9, Nature, https://doi.org/10.1038/s41598-019-56484-x.
Bodine, P. V. N., and B. S. Komm (2006), “Wnt Signaling and Osteoblastogenesis”, Reviews in Endocrine and Metabolic Disorders, Vol. 7, Nature, https://doi.org/10.1007/s11154-006-9002-4. 
Broyles, D. L., et al. (1998), “Analytical and Clinical Performance Characteristics of Tandem-MP Ostase, a New Immunoassay for Serum Bone Alkaline Phosphatase”, Clinical Chemistry, Vol. 44/10, Oxford University Press, Oxford, https://doi.org/10.1093/clinchem/44.10.2139. 
Calvo, M. S., D. R. Eyre, and C. M. Gundberg (1996), “Molecular Basis and Clinical Application of Biological Markers of Bone Turnover”, Endocrine Reviews, Vol. 17, Oxford University Press, Oxford, https://doi.org/10.1210/edrv-17-4-333
Chen, G., C. Deng, and Y.-P. Ling (2012), “TGF-ß and BMP signaling in osteoblast differentiation and bone formation”, International Journal of Biological Sciences. Vol. 8/2, Ivyspring International Publisher, https://doi.org/10.7150/ijbs.2929
Donaubauer, A., et al. (2020), “The Influence of Radiation on Bone and Bone cells – Differential Effects on Osteoclasts and Osteoblasts”, International Journal of Molecular Sciences, Vol. 21/17, MDPI, Basel, https://doi.org/10.3390/ijms21176377
Huang, B. et al. (2019), “Amifostine Suppresses the Side Effects of Radiation on BMSCs by Promoting Cell Proliferation and Reducing ROS Production”, Stem cells international, Vol. 2019, Hindawi, https://doi.org/10.1155/2019/8749090
Lacombe, J., G. Karsenty, and M. Ferron (2013), “Regulation of Lysosome Biogenesis and Functions in Osteoclasts”, Cell Cycle, Vol. 12/17, Informa, London, https://doi.org/10.4161/cc.25825
Lorenzo J. (2020), “Sexual Dimorphism in Osteoclasts” Cells, 9(9), 2086. https://doi.org/10.3390/cells9092086
Mun, S. H. et al., (2021) “Sexual Dimorphism in Differentiating Osteoclast Precursors Demonstrates Enhanced Inflammatory Pathway Activation in Female Cells” Journal of bone and mineral research : the official journal of the American Society for Bone and Mineral Research, 36(6), 1104–1116. https://doi.org/10.1002/jbmr.4270
Rowe, P., A. Koller, and S. Sharma (Updated January 2022), “Physiology, Bone Remodeling”, StatPearls Publishing, www.ncbi.nlm.nih.gov/books/NBK499863/
Seibel, M. J. (2005), “Biochemical Markers of Bone Turnover: Part I: Biochemistry and Variability”, The Clinical Biochemist Reviews, Vol. 26/4, pp. 97–122. 
Smith, J.K. (2020), “Osteoclasts and Microgravity”, Life, Vol. 10/9, MDPI, Basel, https://doi.org/10.3390/life10090207
Steppe, L. et al., (2022) "Bone Mass and Osteoblast Activity Are Sex-Dependent in Mice Lacking the Estrogen Receptor α in Chondrocytes and Osteoblast Progenitor Cells" International Journal of Molecular Sciences 23, no. 5: 2902. https://doi.org/10.3390/ijms23052902
Willey, J. S. et al. (2011), "Space Radiation and Bone Loss", Gravitational and space biology bulletin, Vol. 25/1, pp. 14-21.
Wu, Y., et al. (2009), “Tartrate-Resistant Acid Phosphatase (TRACP 5b): A Biomarker of Bone Resorption Rate in Support of Drug Development: Modification, Validation and Application of the BoneTRAP® Kit Assay”, Journal of Pharmaceutical and Biomedical Analysis, Vol. 49/5, Elsevier, Amsterdam, https://doi.org/10.1016/j.jpba.2009.03.002.
Zanotti, S. et al., (2014) “Sex and genetic factors determine osteoblastic differentiation potential of murine bone marrow stromal cells” PloS one, 9(1), e86757. https://doi.org/10.1371/journal.pone.0086757